Left side:
- L-valine [L-valine zwitterion] (outside): CHEBI:57762; formula C5H11NO2, charge 0; SMILES CC(C)[C@H]([NH3+])C(=O)[O-]
- ATP [ATP(4−)]: CHEBI:30616; formula C10H12N5O13P3, charge -4; SMILES Nc1ncnc2c1ncn2[C@@H]1O[C@H](COP(=O)([O-])OP(=O)([O-])OP(=O)([O-])[O-])[C@@H](O)[C@H]1O
- H2O [water]: CHEBI:15377; formula H2O, charge 0; SMILES O
Right side:
- L-valine [L-valine zwitterion] (inside): CHEBI:57762; formula C5H11NO2, charge 0; SMILES CC(C)[C@H]([NH3+])C(=O)[O-]
- ADP [ADP(3−)]: CHEBI:456216; formula C10H12N5O10P2, charge -3; SMILES Nc1ncnc2c1ncn2[C@@H]1O[C@H](COP(=O)([O-])OP(=O)([O-])[O-])[C@@H](O)[C@H]1O
- phosphate [hydrogenphosphate]: CHEBI:43474; formula HO4P, charge -2; SMILES O=P([O-])([O-])O
- H(+) [hydron]: CHEBI:15378; formula H, charge 1; SMILES [H+]
Reaction SMILES (left to right): CC(C)[C@H]([NH3+])C(=O)[O-].NC1=NC=NC2=C1N=CN2[C@@H]1O[C@H](COP(=O)([O-])OP(=O)([O-])OP(=O)([O-])[O-])[C@@H](O)[C@H]1O.[H]O[H]>>CC(C)[C@H]([NH3+])C(=O)[O-].NC1=NC=NC2=C1N=CN2[C@@H]1O[C@H](COP(=O)([O-])OP(=O)([O-])[O-])[C@@H](O)[C@H]1O.O=P([O-])([O-])O.[H+]
Status: approved, transport across a membrane, chemically balanced.

These participants make up RHEA:29803: L-valine(out) + ATP + H2O = L-valine(in) + ADP + phosphate + H(+)
Cross-references: EcoCyc ABC-36-RXN; MetaCyc ABC-36-RXN
